Organisms with evidence: not recorded in this copy
Source: MetaCyc
The source copy stores no step order; order and directions below are inferred from shared metabolites.

Reaction steps:
1. 3-amino-5-hydroxybenzoate + ATP + an [acp] domain within a polyketide synthase => 3-amino-5-hydroxybenzoyl-[polyketide synthase] + AMP + diphosphate (EC 6.2.1.74)
   enzyme: 3-amino-5-hydroxybenzoate-[acyl-carrier protein] ligase, gene not recorded
   follows step 3
2. 3-amino-5-hydroxybenzoyl-[polyketide synthase] + 3 malonyl-CoA + 3 methylmalonyl-CoA + a (2R)-2-methoxymalonyl-[acp] + 7 NADPH + 14 H+ => octaketide-[ansamitomycin PKS] + a soluble [acyl-carrier protein] + 6 coenzyme A + 7 CO2 + 4 H2O + 7 NADP+
   enzyme: ansamitocin polyketide synthase, gene not recorded
3. octaketide-[ansamitomycin PKS] => proansamitocin + an [acp] domain within a polyketide synthase
   enzyme: ansamitocin amide synthase, gene not recorded
4. chloride + proansamitocin + FADH2 + oxygen => 19-chloroproansamitocin + FAD + 2 H2O (EC 1.14.19.-)
   enzyme: ansamitocin 19-halogenase, gene not recorded
5. S-adenosyl-L-methionine + 19-chloroproansamitocin => S-adenosyl-L-homocysteine + 20-O-methyl-19-chloroproansamitocin + H+
   enzyme: ansamiocin 20-O-methyltransferase, gene not recorded
6. carbamoyl phosphate + 20-O-methyl-19-chloroproansamitocin => N-desmethyl-4,5-desepoxy-maytansinol + phosphate (EC 2.1.3.-)
   enzyme: 20-O-methyl-19-chloroproansamitocin 7-O-carbamoyltransferase, gene not recorded
7. isobutanoyl-CoA + N-desmethyl-4,5-desepoxy-maytansinol => N-demethyl--4,5-desepoxy-ansamitocin P-3 + coenzyme A
   enzyme: ansamitocin 3-O-acyltransferase, gene not recorded
8. N-demethyl--4,5-desepoxy-ansamitocin P-3 + oxygen + NADPH + H+ => N-demethylansamitocin P-3 + H2O + NADP+
   enzyme: ansamitocin 4,5-epoxidase, gene not recorded
9. UDP-α-D-glucose + N-demethylansamitocin P-3 => UDP + ansamitocinoside P3 + H+
   enzyme: ansamitocin N-glucosyltransferase, gene not recorded
10. carbamoyl phosphate + ansamitocinoside P3 => 4''-carbamoyl-ansamitocinoside P3 + phosphate (EC 2.1.3.-)
   enzyme: ansamitocinoside P3 4''-O-carbamoyltransferase, gene not recorded
11. S-adenosyl-L-methionine + N-demethylansamitocin P-3 => S-adenosyl-L-homocysteine + ansamitocin P3 + H+
   enzyme: ansamitocin N-methyltransferase, gene not recorded
   follows step 8

This is the pathway ansamitocin P biosynthesis

Identifier: PWY-8344
Pathway class: Antibiotic Biosynthesis
Expected taxonomic range: Viridiplantae; Actinobacteria
